Epoxy Compounds
Mus musculus, Comparative Toxicogenomics Database, MeSH D004852

Interactions in context:
- EPHX2 gene mutant form results in decreased metabolism of Epoxy Compounds (PMID 21832210)
- EPHX3 gene mutant form results in decreased hydrolysis of Epoxy Compounds (PMID 33334892)
- [EPHX3 gene mutant form results in decreased hydrolysis of Epoxy Compounds] results in decreased abundance of [9,10,13-trihydroxy-11-octadecenoic acid binds to Ceramides] (PMID 33334892)
- [EPHX3 gene mutant form results in decreased hydrolysis of Epoxy Compounds] which results in decreased chemical synthesis of 9,10,13-trihydroxy-11-octadecenoic acid (PMID 33334892)

Effects on cell and tissue processes:
- [[EPHX3 gene mutant form results in decreased hydrolysis of Epoxy Compounds] results in decreased abundance of [9,10,13-trihydroxy-11-octadecenoic acid binds to Ceramides]] which results in decreased establishment of skin barrier, in Skin (PMID 33334892)
